Pathway: L-serine biosynthesis
Organism: Yersinia pestis

Class: Amino-acid biosynthesis

Sub-pathway: L-serine from 3-phospho-D-glycerate
Step 2 of 3: Phosphoserine aminotransferase, gene serC (YPO1389), UniProt Q8ZGB4, EC 2.6.1.52
  O-phospho-L-serine + 2-oxoglutarate = 3-phosphooxypyruvate + L-glutamate [RHEA:14329]
  4-(phosphooxy)-L-threonine + 2-oxoglutarate = (R)-3-hydroxy-2-oxo-4-phosphooxybutanoate + L-glutamate [RHEA:16573]
  Cofactors: pyridoxal 5'-phosphate
  Location: Cytoplasm
  Evidence for the pathway: by sequence model
